A compound

## Properties
* Formula: C4H8N2O3
* Exact mass: 132.0535
* Mol weight: 132.12

This compound is Asparagine.
KEGG compound C16438

## Comment
* D-Asparagine
* L-Asparagine

## Cross-references
* CAS: 3130-87-8
* PubChem: 47205734
* ChEBI: 22653
* NIKKAJI: J1.289K
